Reaction: 1-18:2(9Z,12Z)-2-lysophosphatidylethanolamine (MNXM1091656) + (5Z,8Z,11Z,14Z,17Z)-eicosapentaenoyl-CoA (MNXM1105681) = Phosphatidylethanolamine(18:2(9Z,12Z)/20:5(5Z,8Z,11Z,14Z,17Z)) (MNXM1093896) + CoA (MNXM727276)
Not balanced or not checked.
Compounds:
- 1-18:2(9Z,12Z)-2-lysophosphatidylethanolamine (MNXM1091656; biggM:1agpe182)
- (5Z,8Z,11Z,14Z,17Z)-eicosapentaenoyl-CoA (MNXM1105681; chebi:73862), C41H60N7O17P3S, charge -4, SMILES CC/C=C\C/C=C\C/C=C\C/C=C\C/C=C\CCCC(=O)SCCNC(=O)CCNC(=O)[C@H](O)C(C)(C)COP(=O)([O-])OP(=O)([O-])OC[C@H]1O[C@@H](N2C=NC3=C2N=CN=C3N)[C@H](O)[C@@H]1OP(=O)([O-])[O-]
- Phosphatidylethanolamine(18:2(9Z,12Z)/20:5(5Z,8Z,11Z,14Z,17Z)) (MNXM1093896; biggM:pe182n6205n3)
- CoA (MNXM727276; chebi:57287), C21H32N7O16P3S, charge -4, SMILES CC(C)(COP(=O)([O-])OP(=O)([O-])OC[C@H]1O[C@@H](N2C=NC3=C2N=CN=C3N)[C@H](O)[C@@H]1OP(=O)([O-])[O-])[C@@H](O)C(=O)NCCC(=O)NCCS

The same reaction in each source database:
- BiGG: Coenzyme A + Phosphatidylethanolamine(18:2(9Z,12Z)/20:5(5Z,8Z,11Z,14Z,17Z)) = Timnodonyl coenzyme A + 1-18:2(9Z,12Z)-2-lysophosphatidylethanolamine

Names: 2-lysophosphatidylethanolamine O-acyl transferase (18:2(9Z,12Z)/20:5(5Z,8Z,11Z,14Z,17Z))

Source identifiers: BiGG LPEAT_LNA_EPA_sn2_c
MetaNetX MNXR159385
